MNXR205928: reaction in the MetaNetX namespace

Reaction: Lysopc A C26:1 (Delta 5) + cholesterol ester = Phosphatidylcholine + cholesterol
Not balanced or not checked.
Compounds:
- Lysopc A C26:1 (Delta 5) (MNXM1560714; vmhM:pcholn261_hs), C34H69NO7P, charge 1, SMILES CCCCCCCCCCCCCCCCCCCCC=CCCCC(=O)OCC(O)COP(=O)(O)OCC[N+](C)(C)C
- cholesterol ester (MNXM1564118; vmhM:xolest2_hs), C28H45O2*, charge 0, SMILES [*]C(=O)O[C@H]1CC[C@@]2(C)C(=CC[C@H]3[C@@H]4CC[C@H]([C@H](C)CCCC(C)C)[C@@]4(C)CC[C@@H]32)C1
- Phosphatidylcholine (MNXM1564056; vmhM:pchol_hs), C10H18NO8P*2, charge 0, SMILES [*]C(=O)OCC(COP(=O)([O-])OCC[N+](C)(C)C)OC([*])=O
- cholesterol (MNXM726122; chebi:16113), C27H46O, charge 0, SMILES CC(C)CCC[C@@H](C)[C@H]1CC[C@H]2[C@@H]3CC=C4C[C@@H](O)CC[C@]4(C)[C@H]3CC[C@]12C

The same reaction in each source database:
- VMH LCAT51e: cholesterol + Phosphatidylcholine => cholesterol ester + Lysopc A C26:1 (Delta 5)
